Pathway figure: Anti-CSFV drug candidates target the CSFV life cycle or virus-host interaction
Paper: Anti-Classical Swine Fever Virus Strategies. Jindai Fan, et al. Microorganisms. 2021 Apr;9(4):761. PMC8067343, F2
Possible Homo sapiens genes, matched automatically to the figure's text: RALB, RALA, GOLGA4

Caption: Anti-CSFV drug candidates target the CSFV life cycle or virus-host interaction. The schematic diagram of the CSFV life cycle in referred to the previous literature reported by Li et al. [] with some modifications. Pathway Builder Tool 2.0 was used to draw the schematic diagram of the CSFV life cycle. Anti-CSFV molecules could target the CSFV life cycle including virus attachment, receptor binding and virus entry, virus uncoating, viral RNA replication, translation and processing of viral proteins, virion morphogenesis, and virus release. Anti-CSFV molecules could also target the intracellular signaling pathways or biological processes related to CSFV infection and replication, such as type I IFN signaling pathway, NF-κB signaling pathway, RIG-I-like signaling pathway, ubiquitin-proteasome system, TLRs signaling pathway, MAPK signaling pathways, autophagy, apoptosis, and metabolism and transport of lipids.
